Pathway figure: Phosphatidylinositol 4,5-bisphosphate is regenerated by speeding of the PI 4-kinase pathway during long PLC activation
Paper: Phosphatidylinositol 4,5-bisphosphate is regenerated by speeding of the PI 4-kinase pathway during long PLC activation. Jongyun Myeong, et al. J Gen Physiol. 2020 Dec 7;152(12):e202012627. PMC7671494, F1

Caption: Schematic of the phosphoinositide cycle in the PM, Golgi, and ER. Phosphoinositides, lipid phosphatases, and lipid kinases are shown in the PM, ER, and Golgi. Enzymes are shown in blue, fatty acid tails as squiggly lines, inositol as a hexagon, and phosphate as small filled circles. In the PM, PtdIns is phosphorylated by PI4K to PtdIns4P, which then is phosphorylated to PtdIns(4,5)P2 by PIP5K. The phosphatases PtdIns4P–4-phosphatase (4-Pase) and PtdIns(4,5)P2–5-phosphatase (5-Pase) mediate dephosphorylation reactions. Activation of PLCβ hydrolyzes PtdIns(4,5)P2 to Ins(1,4,5)P3 and DAG and may also act on PtdIns4P. Ins(1,4,5)P3 is dephosphorylated stepwise, the final step being catalyzed by a lithium-sensitive IMPase. Enzymes in the ER regenerate PtdIns, which can translocate to the PM or Golgi. Golgi PtdIns can be converted to PtdIns4P, which in turn goes to the PM to maintain PtdIns(4,5)P2. Reaction arrows are color-coded according to whether they were included in our first simulation model (black), our second model (black and gray), or neither (green). CDP, cytidine diphosphate; CDS, cytidine diphosphate DAG synthase; DGK, DAG kinase; IPPase, inositol polyphosphate phosphatase; PIS, PtdIns synthase.
